# Ethyl parahydroxybenzoate (JP18)
KEGG drug D01647
Also called: Ethylparaben (NF)

Properties
- Formula: C9H10O3
- Exact mass: 166.0630
- Mol weight: 166.17

Efficacy
- Pharmaceutic aid (antifungal preservative)

Classification
- Drugs listed in the Japanese Pharmacopoeia > Chemicals

Cross-references
- CAS: 120-47-8
- PubChem: 7848710
- PDB-CCD: E4B[PDBj]
- LigandBox: D01647
- NIKKAJI: J2.917C
